Regulator: HIF1A (hypoxia inducible factor 1 subunit alpha)
Organism: Homo sapiens
Source: CollecTRI2 (part 4 of 4)
Regulator class: DNA-binding transcription factor
Content: signed links from curated resources and from text mining of abstracts (ExTRI2); counts in brackets are statements of an increase or a decrease

Repressed targets, continued:
- THBS2: ExTRI2 (2 up, 1 down); PMID 28789925, 37884956
- NBN (nibrin): ExTRI2, GEREDB (0 up, 3 down); PMID 17024177
- CDK2 (cyclin dependent kinase 2): ExTRI2 (1 up, 2 down); PMID 27938946, 31435642, 17671423
- CD74: ExTRI2; PMID 23273913, 23208084
- ARHGEF12: ExTRI2; PMID 33575089
- SIRT3: ExTRI2 (0 up, 3 down); PMID 33241954, 33819917, 32745765
- EGFL7: ExTRI2 (4 up, 1 down); PMID 25539718, 30527097
- APC2: ExTRI2; PMID 35198054
- ID1: ExTRI2 (2 up, 2 down); PMID 27127787, 34820369, 17102133, 31640815, 26330493
- PIK3CA: ExTRI2, TRRUST; PMID 23060442, 21677261
- ACE2: ExTRI2, TRRUST, GEREDB, Pavlidis2021 (5 up, 10 down); PMID 19592460, 7537258, 32991738, 30628484, 37417946, 36335375, 36405683, 9347503 and 4 more
- CDKN2A: ExTRI2 (1 up, 1 down); PMID 37385572, 22275380, 12456339
- DSG2 (desmoglein 2): ExTRI2; PMID 33431674
- MYOCD: ExTRI2 (1 up, 2 down); PMID 35274501, 22006794, 25480333, 15197188
- EIF2AK3 (eukaryotic translation initiation factor 2 alpha kinase 3): ExTRI2; PMID 33307037
- LYN: ExTRI2; PMID 32585606
- MMP14: ExTRI2, DoRothEA_A (1 up, 1 down); PMID 21843314, 30452596, 23563312
- KDM1A: SIGNOR (0 up, 3 down); PMID 32938217
- NUP62: ExTRI2 (2 up, 2 down); PMID 26867977, 25485521, 28962169, 31175269, 28817179
- SLC5A5: ExTRI2; PMID 36594102
- CORO1A (coronin 1A): ExTRI2 (1 up, 1 down); PMID 20138114, 22308296
- ISL1: ExTRI2; PMID 28436940
- COX5B: ExTRI2 (0 up, 3 down); PMID 27626667, 28425849
- FGF5: ExTRI2; PMID 24236637
- RIGI: ExTRI2 (0 up, 2 down); PMID 28468914, 37905653
- LIFR: ExTRI2, GEREDB (0 up, 3 down); PMID 17360716
- MIR548AN: ExTRI2 (0 up, 3 down); PMID 27353169
- HDAC3: ExTRI2 (1 up, 1 down); PMID 34335948, 36345150
- CYP2B6: ExTRI2 (0 up, 2 down); PMID 30320358
- KIF2A: ExTRI2; PMID 26323509
- LYVE1: ExTRI2; PMID 36685431
- ZNF582: ExTRI2; PMID 35681777
- GPT: ExTRI2 (0 up, 2 down); PMID 32996684, 26007634
- PDCD4: ExTRI2 (1 up, 1 down); PMID 31959353, 29170412
- DCK: ExTRI2 (2 up, 1 down); PMID 25358054, 26613208
- COL3A1: ExTRI2; PMID 19790048
- HDAC2: ExTRI2, GEREDB (1 up, 4 down); PMID 19880520, 25511602, 24040961
- CD19: ExTRI2; PMID 32868930
- GPX1: ExTRI2 (3 up, 1 down); PMID 22307228, 37572455
- BRCA1: ExTRI2, NTNU Curated (0 up, 2 down); PMID 16543242, 15071503, 33875618
- CTSK: ExTRI2 (1 up, 1 down); PMID 25485521, 34356859
- TFAM: ExTRI2 (0 up, 2 down); PMID 29764240, 24410488, 35665894
- FUT2: ExTRI2 (0 up, 2 down); PMID 26232512
- TFPI: ExTRI2 (0 up, 3 down); PMID 26598923, 28734156
- PTPRU: ExTRI2; PMID 21177885
- FBXL7: ExTRI2; PMID 37179372
- AIFM1: ExTRI2 (0 up, 2 down); PMID 27543779
- ATP6V1A: ExTRI2 (0 up, 3 down); PMID 36748335, 37243398
- OCLN: ExTRI2 (3 up, 6 down); PMID 35222802, 31288745, 24661914, 37432846, 31483932, 34434231, 21617913
- BMP1: ExTRI2; PMID 32028956, 18832593
- PER3: ExTRI2; PMID 25591621
- SPAG5 (sperm associated antigen 5): ExTRI2; PMID 36111249
- HAMP: ExTRI2 (3 up, 9 down); PMID 18313788, 22610607, 22138393, 22207682, 30328580, 17349976, 22869521, 16787915 and 7 more
- CDKN2D: ExTRI2; PMID 22275380
- BHLHE40: ExTRI2, TFactS, DoRothEA_A (1 up, 1 down); PMID 19828020, 21447827, 31710966, 11278694, 15598879
- CASP10: ExTRI2; PMID 16779673
- IDH1: ExTRI2; PMID 33578097
- GOLPH3: ExTRI2; PMID 33493554
- MIR361: ExTRI2 (0 up, 2 down); PMID 23128854
- CFTR: ExTRI2, NTNU Curated; PMID 18779379
- GSR: ExTRI2; PMID 36150932, 23930677
- CDC25A: ExTRI2, NTNU Curated (0 up, 2 down); PMID 17671423
- FASLG: ExTRI2; PMID 29170412
- GAD1: ExTRI2; PMID 29107683
- EIF2AK2: ExTRI2 (0 up, 2 down); PMID 33307037
- STAT6: ExTRI2; PMID 32585606
- TDO2: ExTRI2 (0 up, 2 down); PMID 31866995
- OTUD7B: ExTRI2; PMID 31937588
- NRP2: ExTRI2, NTNU Curated (0 up, 3 down); PMID 21610314
- CLDN5: ExTRI2 (0 up, 5 down); PMID 34567119, 31106537, 32840299, 31778793
- GPC3: ExTRI2 (2 up, 4 down); PMID 31824173, 38081444
- AICDA: ExTRI2 (1 up, 1 down); PMID 37143384, 23554223
- TET2: ExTRI2 (3 up, 2 down); PMID 28601635, 34457047
- NGFR: ExTRI2; PMID 25527128
- DEPTOR: ExTRI2; PMID 31710966
- G6PD: ExTRI2 (1 up, 2 down); PMID 19183269, 32596991, 23874603, 35666067
- COL4A2 (collagen type IV alpha 2 chain): ExTRI2; PMID 34617686
- TMSB4X: ExTRI2; PMID 25271630
- UCHL1: ExTRI2; PMID 36400971
- MRC1: ExTRI2; PMID 20427344
- MIR219A1: ExTRI2; PMID 31828143
- ISCU: ExTRI2 (0 up, 2 down); PMID 28099149, 29316938, 24577088
- PTEN: ExTRI2, NTNU Curated (5 up, 9 down); PMID 19648120, 33968177, 29501572, 30267829, 28499822, 28543796, 31682848, 22184110 and 3 more
- ESR1: ExTRI2, NTNU Curated (5 up, 14 down); PMID 21458421, 22482968, 15695373, 25823469, 16797973, 28320353, 11676860, 20151982 and 1 more
- CASP3: ExTRI2 (12 up, 15 down); PMID 32432742, 33800744, 36329448, 26743761, 33411226, 26741705, 35780066, 24452130 and 29 more
- SLC5A1: ExTRI2; PMID 24196951
- MMACHC (metabolism of cobalamin associated C): ExTRI2 (0 up, 2 down); PMID 35636712
- TNFRSF13C: ExTRI2; PMID 32868930
- SIRT4: ExTRI2; PMID 32522234
- TNFAIP3: ExTRI2; PMID 36996991
- TAGLN (transgelin): ExTRI2; PMID 28415624, 19188659
- BAX: ExTRI2, TRRUST, GEREDB, DoRothEA_A (17 up, 20 down); PMID 15706354, 17558861, 18366759, 37282472, 18447926, 33800744, 29341321, 34313997 and 33 more
- TGFBR1: ExTRI2; PMID 31810777
- PFKM: ExTRI2 (1 up, 1 down); PMID 31271843, 33401572, 31626790
- SLC36A2: ExTRI2; PMID 28107636
- MSH3: ExTRI2 (0 up, 2 down); PMID 22343000
- PHF2: ExTRI2; PMID 35729160
- PRDX3: ExTRI2, NTNU Curated (0 up, 3 down); PMID 25093297
- CDK8: ExTRI2; PMID 25305448
- RAB17: ExTRI2; PMID 31841274
- MCM3AP: ExTRI2; PMID 34660700
- THBD: ExTRI2 (1 up, 1 down); PMID 21946855, 35291496
- SIRT2: ExTRI2 (1 up, 3 down); PMID 22302938, 31297748
- TUG1: ExTRI2 (1 up, 1 down); PMID 35396503
- IL37: ExTRI2 (0 up, 2 down); PMID 32226541
- TM9SF4: ExTRI2, SIGNOR (0 up, 3 down); PMID 25961573
- HTATIP2: ExTRI2; PMID 19423615
- TJP1: ExTRI2 (4 up, 16 down); PMID 31540688, 34567119, 24147016, 32840299, 30897868, 27391108, 36916939, 37432846 and 5 more
- PCK2: ExTRI2 (1 up, 1 down); PMID 15907483, 31409901
- ACSL4: ExTRI2 (1 up, 2 down); PMID 35180475, 33444733, 35597117
- MIR503: ExTRI2 (0 up, 2 down); PMID 23352645
- PTX3: ExTRI2 (1 up, 1 down); PMID 30628067
- MIR326 (microRNA 326): ExTRI2; PMID 35338412
- MIR186: ExTRI2 (1 up, 1 down); PMID 36845338, 33759271
- SOD1: ExTRI2 (1 up, 1 down); PMID 27197253, 23076497, 32341232
- IRF5: ExTRI2; PMID 34108245
- EFNB2: ExTRI2 (1 up, 1 down); PMID 27470974, 25180700
- MSH6: ExTRI2, GEREDB (1 up, 1 down); PMID 18511603, 15780936
- SULT2A1 (sulfotransferase family 2A member 1): ExTRI2; PMID 29452935
- SUZ12: ExTRI2; PMID 27303043
- PTPN2: ExTRI2 (1 up, 1 down); PMID 36963262
- CASK: ExTRI2; PMID 29293883
- TEX261 (testis expressed 261): ExTRI2 (0 up, 2 down); PMID 36408272
- ANK1: ExTRI2 (0 up, 2 down); PMID 20496369
- CBS: ExTRI2 (1 up, 1 down); PMID 25617698
- CYP3A4 (cytochrome P450 family 3 subfamily A member 4): ExTRI2 (0 up, 4 down); PMID 19695866, 30320358, 22277676
- P2RX5: ExTRI2; PMID 28107636
- NOSTRIN: ExTRI2; PMID 29844445
- CIDEA: ExTRI2; PMID 27551468
- AFP: ExTRI2; PMID 11861398
- ATF6: ExTRI2 (0 up, 2 down); PMID 33307037
- EXOC8: ExTRI2 (1 up, 2 down); PMID 33246056, 25879623, 33913581, 29069818, 33010727
- ATP2A2: ExTRI2 (1 up, 5 down); PMID 25968337, 21382378, 16286658, 36172572
- FAS: ExTRI2 (1 up, 1 down); PMID 35786773, 27616356, 30504760, 32713953
- CRY1: ExTRI2; PMID 25591621
- SEMA3A: ExTRI2; PMID 37611839
- SMAD7: ExTRI2 (1 up, 1 down); PMID 36675720, 29202812, 35798352
- LUM: ExTRI2 (1 up, 1 down); PMID 31406961, 30283082, 35774500
- IL18: ExTRI2 (3 up, 1 down); PMID 32819442, 38163085
- PRKCE: ExTRI2 (0 up, 2 down); PMID 22139554, 20664941
- PPARGC1B: ExTRI2; PMID 30768848, 28709643
- METTL14: ExTRI2; PMID 34609072
- PDZK1 (PDZ domain containing 1): ExTRI2; PMID 25536518
- UBE2I: ExTRI2 (0 up, 2 down); PMID 33504619
- PPIF: ExTRI2; PMID 24278285
- MIR101-1: GEREDB; PMID 20478051
- TRPM7: ExTRI2; PMID 35101076
- PICK1: ExTRI2; PMID 36934971
- SLC13A5: ExTRI2; PMID 35884416
- KHK: ExTRI2; PMID 32733884
- SOX10: ExTRI2; PMID 33091368
- SLC17A5 (solute carrier family 17 member 5): ExTRI2; PMID 32996684
- GDF15: ExTRI2; PMID 28734801
- SERPINF1: ExTRI2 (5 up, 5 down); PMID 21922517, 30554580, 18704312, 22952803, 17229797, 35862273
- GCG: ExTRI2 (0 up, 2 down); PMID 24705496, 31281892, 34902628
- PDRG1: ExTRI2; PMID 28057028
- CFLAR: ExTRI2; PMID 30504760
- TNFRSF11B: ExTRI2 (4 up, 3 down); PMID 25859979, 20171183, 29085370, 33272734
- CLDN6: ExTRI2 (1 up, 1 down); PMID 32093760, 27982694
- HTRA2: ExTRI2; PMID 22490291, 23581228
- LAMP2: ExTRI2; PMID 35487446
- SLC2A14: ExTRI2 (0 up, 3 down); PMID 27345397, 30885992
- SREBF2: ExTRI2; PMID 33272734
- ATP2B1: ExTRI2; PMID 26969192
- IFIH1: ExTRI2; PMID 37905653
- UNC5B: ExTRI2 (3 up, 2 down); PMID 22252496, 23599441, 32522234
- CXCL1: ExTRI2 (1 up, 1 down); PMID 32085620, 20347817
- MAP3K5: ExTRI2 (1 up, 1 down); PMID 18462799, 20719466
- PPARGC1A: ExTRI2 (2 up, 8 down); PMID 33268575, 31781603, 24503013, 23252463, 33982328, 38076648, 32745765
- FGF10: ExTRI2; PMID 27625023
- SLC2A2: ExTRI2 (1 up, 1 down); PMID 37884694, 21843314, 25035988
- STAB1: ExTRI2; PMID 20427344
- PPIL3: ExTRI2; PMID 24278285
- HIF1A: TRRUST; PMID 14744852
- CD151 (CD151 molecule (Raph blood group)): GEREDB; PMID 19088010
- IRF3: ExTRI2; PMID 34108245
- XPA: ExTRI2; PMID 22467238
- LCMT1: ExTRI2 (0 up, 2 down); PMID 36555780
- DDAH1: ExTRI2 (4 up, 1 down); PMID 35644470, 26091577
- KRT19: ExTRI2; PMID 26094772
- CKLF: ExTRI2; PMID 32446198
- LDLR: ExTRI2; PMID 33272734
- ASS1: ExTRI2, TRRUST (1 up, 12 down); PMID 19934275, 28883660, 27765932, 30573518, 21152246, 27913198, 35696777
- BCL2L11: ExTRI2 (2 up, 8 down); PMID 32868930, 34396954, 25522269, 30353128, 27495308, 34465337
- SRSF2: ExTRI2; PMID 37235058
- MME: ExTRI2 (5 up, 1 down); PMID 24947680, 23138928
- HBG1: ExTRI2 (1 up, 1 down); PMID 36224385
- ITGA4: ExTRI2 (0 up, 3 down); PMID 21976114, 26880989
- S100A1: ExTRI2; PMID 24486907
- ADIPOQ: ExTRI2, GEREDB, NTNU Curated, DoRothEA_A (1 up, 4 down); PMID 18287886, 23255598, 21952510
- ROCK1: ExTRI2 (1 up, 1 down); PMID 26880989, 35997665
- KCNA5: ExTRI2, GEREDB (0 up, 3 down); PMID 16735674
- CCL8: ExTRI2 (6 up, 1 down); PMID 17474992, 37884960
- TNNT2 (troponin T2, cardiac type): ExTRI2 (2 up, 2 down); PMID 22006794, 28962638, 37470433
- APOBEC3B: ExTRI2 (2 up, 3 down); PMID 33991110
- CES2: ExTRI2; PMID 25801056
- DICER1: ExTRI2 (1 up, 3 down); PMID 29251629, 25823824
- SLC29A2: ExTRI2, NTNU Curated (0 up, 4 down); PMID 19105964
- CYCS: ExTRI2 (1 up, 3 down); PMID 33358677, 30504760, 26467924, 12149506, 33537309
- TSPOAP1: ExTRI2; PMID 37315872
- ANKH: ExTRI2 (1 up, 1 down); PMID 19419319, 20496369
- PDP1: ExTRI2 (1 up, 2 down); PMID 29764240, 23138570, 26462158, 23911596
- NPEPPS (aminopeptidase puromycin sensitive): ExTRI2; PMID 22295844
- RGS2: ExTRI2 (0 up, 2 down); PMID 35430356
- GOT1: ExTRI2; PMID 30811976
- CYP1A1: ExTRI2 (2 up, 4 down); PMID 27015123, 26296470, 10799651, 32409577, 35892579
- HGH1: ExTRI2 (0 up, 2 down); PMID 22833680
- PUS10: ExTRI2 (0 up, 3 down); PMID 37596681
- EPHB2: ExTRI2; PMID 19423615
- BCL6: ExTRI2 (0 up, 3 down); PMID 33376737, 7744182, 28106131
- CDKN1C: ExTRI2, GEREDB (1 up, 1 down); PMID 20138114, 36741255
- BMP6 (bone morphogenetic protein 6): ExTRI2 (0 up, 6 down); PMID 30230035, 32585606
- NCOA3: ExTRI2; PMID 31316078
- RELB: ExTRI2; PMID 33991110
- MIR27A: ExTRI2 (3 up, 1 down); PMID 26292288
- PDGFRB: ExTRI2; PMID 34575914, 27751871
- RABEP1: ExTRI2 (0 up, 2 down); PMID 24378640, 26680696
- MIR320A (microRNA 320a): ExTRI2 (0 up, 3 down); PMID 35004677
- NREP: ExTRI2 (3 up, 2 down); PMID 28651420
- HSD11B1: ExTRI2 (1 up, 3 down); PMID 23512810
- MPO: ExTRI2; PMID 23874197
- HOXA9: ExTRI2 (0 up, 2 down); PMID 32169804, 31740654
- HIPK2: ExTRI2; PMID 21248371, 27901482
- RGMA: ExTRI2; PMID 30798120
- IDO1: ExTRI2 (0 up, 2 down); PMID 33758082
- IL6R (interleukin 6 receptor): ExTRI2 (1 up, 1 down); PMID 27383646, 27288252
- KHDRBS1: ExTRI2 (0 up, 2 down); PMID 34590461
- PDE5A: ExTRI2 (1 up, 2 down); PMID 24614760
- EPAS1: ExTRI2, GEREDB (6 up, 12 down); PMID 20513003, 19030186, 18174278, 32214220, 34161303, 30642030, 18801745, 35529504 and 12 more
- AXIN1 (axin 1): ExTRI2 (0 up, 2 down); PMID 32167488
- NAXE: ExTRI2; PMID 33932069
- APOB: ExTRI2 (0 up, 2 down); PMID 37326474, 33272734
- NFE2L2: ExTRI2 (3 up, 6 down); PMID 36736221, 36139884, 19254160, 30799630, 30513114, 33761438, 26480821, 36460215
- BAK1: ExTRI2 (1 up, 2 down); PMID 18366759, 35380485, 25967972
- PRKAR2B (protein kinase cAMP-dependent type II regulatory subunit beta): ExTRI2 (1 up, 2 down); PMID 33025691, 32111982
- SDC1: ExTRI2 (4 up, 1 down); PMID 36379108, 34013835
- SLC30A8: ExTRI2 (0 up, 3 down); PMID 26720469
- CRP: ExTRI2 (1 up, 1 down); PMID 23182717, 32234039
- PDHA1 (pyruvate dehydrogenase E1 subunit alpha 1): ExTRI2; PMID 33990669
- ABCC5: ExTRI2; PMID 25536518
- SLC5A2: ExTRI2 (2 up, 1 down); PMID 24196951, 28419670, 32128711, 31788938
- IL17D: ExTRI2 (3 up, 1 down); PMID 36736221
- BACH2: ExTRI2; PMID 28592433
- ACADM: ExTRI2; PMID 25242319, 27308514
- SLC29A1: ExTRI2, TRRUST (0 up, 5 down); PMID 19853583, 16330813, 32206108
- TUBA1B: ExTRI2; PMID 37777019
- AHR: ExTRI2 (1 up, 1 down); PMID 26005855, 27015123
- MIR30D: ExTRI2; PMID 32770028
- HDAC9: ExTRI2 (2 up, 1 down); PMID 38053201
- FUT1: ExTRI2 (0 up, 2 down); PMID 26232512
- APOE: ExTRI2; PMID 23372804, 33272734
- SYT1: ExTRI2; PMID 32160704
- CXADR: ExTRI2 (0 up, 3 down); PMID 19590529
- CSNK1E: ExTRI2; PMID 25591621
- SPRY2: ExTRI2, Pavlidis2021 (0 up, 2 down); PMID 28196140
- SESN3: ExTRI2 (1 up, 1 down); PMID 31905813
- TMPRSS2: ExTRI2; PMID 33110240
- MIR34A: ExTRI2 (2 up, 3 down); PMID 33438362, 28435028, 28485160, 32102296
- EEF1E1: ExTRI2; PMID 30706629
- PPP1R1B: ExTRI2 (0 up, 3 down); PMID 32768595
- AURKB: ExTRI2; PMID 35159310
- MIR223: ExTRI2 (1 up, 1 down); PMID 26084306, 35492370
- ATP2B2: ExTRI2; PMID 26969192
- SLC12A2: ExTRI2 (1 up, 1 down); PMID 31921851, 16571862
- CES1: ExTRI2; PMID 25801056
- MSH2: ExTRI2, GEREDB (0 up, 3 down); PMID 15780936, 17520677
- HELLS: ExTRI2; PMID 28900510
- ADRB3: ExTRI2; PMID 35455951
- DUSP16: ExTRI2 (1 up, 1 down); PMID 29880481, 25077541
- TCF3: ExTRI2 (1 up, 2 down); PMID 20952688, 35239510, 16510593
- OGA: ExTRI2 (0 up, 2 down); PMID 34306413
- NFKBIA: ExTRI2; PMID 36746287, 32160704
- FUT7: ExTRI2; PMID 35959792
- SEMA4B: ExTRI2 (0 up, 3 down); PMID 24474252
- CD55: ExTRI2 (1 up, 2 down); PMID 27494303, 32234039
- MTOR: ExTRI2 (8 up, 13 down); PMID 36157928, 25874499, 28962169, 27687210, 23872956, 33496749, 27577706, 28424584 and 14 more
- ATF4: ExTRI2 (2 up, 1 down); PMID 35726553, 26028220
- RPS6KB1: ExTRI2; PMID 25874499
- GLS: ExTRI2 (1 up, 1 down); PMID 35083610
- MIR200B: ExTRI2; PMID 21081489
- VASP: ExTRI2, NTNU Curated (2 up, 10 down); PMID 22320863, 30279729, 25051011, 17412998, 30816548, 21607702, 28521432
- NUDT21: ExTRI2 (0 up, 2 down); PMID 32228887
- CDH1: ExTRI2, TRRUST, GEREDB (18 up, 44 down); PMID 22295844, 16956360, 25174950, 25501705, 23142284, 26887998, 30556863, 16701010 and 51 more
- TCF4: ExTRI2 (1 up, 2 down); PMID 35484214, 24718784, 18593917, 27122313
- TXNIP (thioredoxin interacting protein): ExTRI2 (2 up, 2 down); PMID 28811274, 33749639, 18376310, 33896068, 34394829
- GATA6: ExTRI2; PMID 24265312
- TNFRSF10D: ExTRI2 (1 up, 1 down); PMID 20018172, 30504760
- ITGA5: ExTRI2, GEREDB (2 up, 2 down); PMID 20097172, 34858489, 28213554, 19074877, 35338412
- A2M: ExTRI2; PMID 33272734
- SFRP2: ExTRI2 (0 up, 2 down); PMID 35862273
- ST3GAL5: ExTRI2 (1 up, 1 down); PMID 28424212, 32861756
- HSPA8: ExTRI2; PMID 35487446
- PPP2CA: ExTRI2; PMID 30825189
- NR1H4: ExTRI2 (2 up, 2 down); PMID 32962341, 19187229
- DUSP2: ExTRI2 (0 up, 6 down); PMID 25596742, 21984126, 25316445, 21490398
- UCP2: ExTRI2 (0 up, 3 down); PMID 30071127, 15604415, 28042952, 25035988
- TIMP3 (TIMP metallopeptidase inhibitor 3): ExTRI2; PMID 32762747
- SIAH1: ExTRI2 (1 up, 3 down); PMID 30057793, 25587023, 25774835, 26267146
- CMPK1: ExTRI2; PMID 29619216
- EGR2: ExTRI2; PMID 33980319
- ABHD16A: ExTRI2; PMID 33875796
- LDHB (lactate dehydrogenase B): ExTRI2 (0 up, 2 down); PMID 27458252, 31511046
- TMEM126B: ExTRI2; PMID 29464284
- MIIP: ExTRI2; PMID 29343850
- RECK: ExTRI2, TRRUST, NTNU Curated, Pavlidis2021 (1 up, 10 down); PMID 20442303, 20080132, 21468925, 28515436, 20154725
- KCNC4: ExTRI2 (1 up, 1 down); PMID 31471334, 28522852
- TIMP2: ExTRI2, TRRUST (3 up, 4 down); PMID 17332917, 37710084, 27018975, 35034256
- NR3C1: ExTRI2, TRRUST, DoRothEA_A (1 up, 4 down); PMID 15699159, 26002039, 29113299, 33594318
- VHL: ExTRI2, TRRUST, DoRothEA_A (3 up, 3 down); PMID 12205091, 15962286, 17140440, 21887475, 20078552, 11313969, 35351157, 20599784 and 2 more
- FBXW7: ExTRI2; PMID 36741255
- CCNB1: ExTRI2 (1 up, 1 down); PMID 25051115, 24859610
- MIR33A: ExTRI2; PMID 27460728
- PPARD: ExTRI2 (1 up, 1 down); PMID 26849833
- CEMP1: ExTRI2 (3 up, 1 down); PMID 24117017
- PNPLA2: ExTRI2 (0 up, 2 down); PMID 29256392
- SLIT2: ExTRI2; PMID 28412444, 37097589
- FNDC5: ExTRI2; PMID 35055073
- HIF1A-AS2: ExTRI2 (1 up, 1 down); PMID 37789783, 14744852
- GABPA: ExTRI2; PMID 32303750

Targets with no sign in the literature, given a positive sign by the database's default rules (261):
- MIR543: ExTRI2; PMID 29745253
- SLC11A1: GEREDB, DoRothEA_A; PMID 17606764
- JAM3: ExTRI2; PMID 31778793
- KMT5A (lysine methyltransferase 5A): ExTRI2; PMID 28089831
- IRF9: ExTRI2; PMID 14707731
- COL5A1: ExTRI2; PMID 20048181
- LINC00092: ExTRI2; PMID 33126385
- HBB: GEREDB; PMID 9973316
- EPHA1: ExTRI2; PMID 25420155
- ERCC6: ExTRI2, DoRothEA_A; PMID 18784753
- RLF: ExTRI2; PMID 28168807
- CD248: ExTRI2; PMID 29984199
- MIR1275: ExTRI2; PMID 32194819
- PRKDC: ExTRI2; PMID 24578291
- AZIN2: ExTRI2; PMID 34082109
- HAND1: ExTRI2; PMID 24086110
- SENP2: TFactS
- DIO3: ExTRI2, NTNU Curated; PMID 18259611, 32977740
- CD36: DoRothEA_A
- MYL2: ExTRI2; PMID 14981066
- CLDN18: ExTRI2; PMID 31778793
- VEGFB: TRRUST, DoRothEA_A; PMID 21731766
- LOXL4: ExTRI2; PMID 28574600
- MUC5B: ExTRI2; PMID 25916535
- LAMA3: ExTRI2; PMID 18713836
- BTG1 (BTG anti-proliferation factor 1): ExTRI2; PMID 37949939
- KIT: ExTRI2; PMID 30583923, 36564027
- SMPD3: ExTRI2; PMID 35847503
- STAT5B: ExTRI2; PMID 30621209
- SRGN: ExTRI2; PMID 30121667
- CYP2S1: ExTRI2; PMID 17277313
- EPX: TFactS
- PCED1B-AS1: ExTRI2; PMID 32326742
- DUSP1: ExTRI2; PMID 15949338
- PRMT1: ExTRI2; PMID 34648085
- PER1: ExTRI2; PMID 32823749
- GPC6: ExTRI2; PMID 28168807
- NME1: ExTRI2; PMID 19287985
- CXCR6: ExTRI2; PMID 19231068
- RASAL1: ExTRI2; PMID 27012941
- DKK1: ExTRI2; PMID 33420361
- ABCB10: ExTRI2; PMID 29593950
- SIAH2: ExTRI2; PMID 17704799
- SCO2: ExTRI2; PMID 23591450
- MAOA: ExTRI2; PMID 32483206
- AK1: ExTRI2; PMID 22406979
- IL17C: ExTRI2; PMID 37263138
- ADAMTS2: ExTRI2; PMID 36241950
- EPHA3: ExTRI2; PMID 25420155
- TMEM235: ExTRI2; PMID 35779185
- SMC4: ExTRI2; PMID 31828143
- NR3C2: ExTRI2; PMID 36337050
- MT2A: ExTRI2; PMID 18261226
- BAP1: ExTRI2; PMID 35501649
- KCNK2: ExTRI2; PMID 31782179, 37184053
- LMNB1: ExTRI2; PMID 37385572
- DES (desmin): ExTRI2; PMID 19349367
- SCOC: ExTRI2; PMID 35774500
- VEGFD: DoRothEA_A
- CLDN4: ExTRI2; PMID 34276052, 27869227, 31778793
- NEU3: ExTRI2; PMID 28038803
- BMP5: ExTRI2; PMID 36564027
- NMBR: ExTRI2; PMID 24349381
- SGK1: ExTRI2; PMID 28980287
- C1QTNF3: ExTRI2; PMID 32214220
- SELENBP1: ExTRI2; PMID 19276359, 21129412
- CYP46A1: ExTRI2; PMID 27671648
- CEACAM1: ExTRI2; PMID 37776178
- MDM4: ExTRI2; PMID 36337050
- NAT10: ExTRI2; PMID 37328448
- CDK6: ExTRI2; PMID 26394152
- FOXO4: ExTRI2; PMID 33463054
- MIR206: ExTRI2; PMID 30278446
- TIPARP: ExTRI2; PMID 22936816
- AGTRAP: ExTRI2; PMID 28168807
- NR2F1-AS1: ExTRI2; PMID 35283481
- TGFBI: ExTRI2; PMID 22341602
- SKA2: ExTRI2; PMID 26460070
- MT1A: ExTRI2; PMID 30276199
- TMEM132A: ExTRI2; PMID 31322211
- SLC40A1: ExTRI2; PMID 22198321, 22281055, 16787915
- PPAT (phosphoribosyl pyrophosphate amidotransferase): ExTRI2; PMID 28168807
- BGN: ExTRI2; PMID 20048181
- COL9A1: ExTRI2; PMID 25048791
- SRPRB (SRP receptor subunit beta): ExTRI2; PMID 25380676
- SLC27A1: ExTRI2; PMID 31152847
- AK3: ExTRI2; PMID 28121621
- ERCC2: ExTRI2, TRRUST, GEREDB; PMID 19934262
- ERBB3: ExTRI2; PMID 26073080
- KDELR2: ExTRI2; PMID 31342232
- EPHB1: ExTRI2; PMID 18210138
- TPT1 (tumor protein, translationally-controlled 1): ExTRI2; PMID 27367023
- NFKB1: ExTRI2; PMID 33520443
- PTP4A3: ExTRI2; PMID 32024182
- HSPD1: ExTRI2; PMID 20695501
- WDHD1: ExTRI2; PMID 22374673
- TXN2: ExTRI2; PMID 21658601
- MIR30A: ExTRI2; PMID 26857375
- CDC42: ExTRI2; PMID 33116573
- LAMA4: ExTRI2; PMID 35034256
- S100A11 (S100 calcium binding protein A11): GEREDB; PMID 12815367
- LBH: ExTRI2; PMID 31631037
- FTL (ferritin light chain): ExTRI2; PMID 32677981
- MIR301A: ExTRI2; PMID 26460070
- CDH13: DoRothEA_A; PMID 21447827
- SLC1A3: ExTRI2; PMID 24359498
- FYN: ExTRI2; PMID 21233420
- CXCL13 (C-X-C motif chemokine ligand 13): ExTRI2; PMID 31710352, 31899677
- IL1A: ExTRI2; PMID 28608600
- SPAG4: ExTRI2; PMID 23818324, 23602831
- PAX3: ExTRI2; PMID 29937714
- P4HB (prolyl 4-hydroxylase subunit beta): ExTRI2; PMID 29904245
- RNF7: ExTRI2, DoRothEA_A; PMID 17828303
- UTS2: GEREDB; PMID 20616367
- CLU: ExTRI2; PMID 24599003
- MIR325: ExTRI2; PMID 33968177
- FHL1: DoRothEA_A
- SERPINA1: ExTRI2; PMID 35593921
- SETD5: ExTRI2; PMID 35063407
- ADAMTS3: ExTRI2; PMID 36241950
- CDK2AP2: ExTRI2; PMID 37156046
- STK33: ExTRI2; PMID 29038348
- ECE1: ExTRI2; PMID 33711514
- AVP: TFactS, GEREDB; PMID 12691740
- COX20: ExTRI2; PMID 34779768
- KEAP1: ExTRI2; PMID 24040961
- GLDC (glycine decarboxylase): ExTRI2; PMID 37781511
- TWIST2: TRRUST; PMID 21931630
- GPD1: ExTRI2; PMID 34098990
- WNT3A: ExTRI2; PMID 32818702
- SLIT3: ExTRI2; PMID 28412444
- ERVH48-1: ExTRI2; PMID 38002309
- LGALS9: ExTRI2; PMID 33295886
- FBP1: ExTRI2; PMID 27342248
- SFN: ExTRI2; PMID 29956451
- DVL2: ExTRI2; PMID 33520443
- LIPH: ExTRI2; PMID 30774423
- ARHGEF7: ExTRI2; PMID 23740575
- SDC2: ExTRI2; PMID 19401393
- ALDOC (aldolase, fructose-bisphosphate C): ExTRI2; PMID 28121621
- FAM13A: ExTRI2; PMID 28197372
- RER1: ExTRI2; PMID 30630537
- TRPC5: ExTRI2; PMID 36564027
- PSEN1: ExTRI2; PMID 26647409
- MIR448: ExTRI2; PMID 33108349
- SUMO1: TFactS
- BGLT3 (beta globin locus transcript 3): ExTRI2; PMID 36224385
- SAMD9L (sterile alpha motif domain containing 9 like): ExTRI2; PMID 35388602
- ZBTB16: ExTRI2; PMID 35411640
- TMEM208: ExTRI2; PMID 32002553
- HAUS3: ExTRI2; PMID 34637090
- HLA-B: ExTRI2; PMID 27521225
- PAWR: ExTRI2; PMID 37024613
- PLA2G4A: ExTRI2, DoRothEA_A; PMID 35547748
- MEG3: ExTRI2; PMID 29391273
- CTPS1: ExTRI2; PMID 36563716
- RGN: ExTRI2; PMID 35041836
- RBCK1: ExTRI2; PMID 36934971
- NTRK1: DoRothEA_A
- PITX1: ExTRI2; PMID 25558831
- MUC3A: ExTRI2, TRRUST; PMID 16823775
- COX10: ExTRI2; PMID 29316938
- MOAP1: ExTRI2; PMID 25019072
- MAPT: ExTRI2; PMID 37143124
- SLC19A2: ExTRI2; PMID 20930543
- YEATS2 (YEATS domain containing 2): ExTRI2; PMID 32749678
- SHC3: ExTRI2; PMID 38175205
- PTPN11: ExTRI2; PMID 34558042
- NQO1: ExTRI2; PMID 20833713
- SLC16A4: DoRothEA_A
- CASC9: ExTRI2; PMID 33520364
- GPHA2: ExTRI2; PMID 25333702
- AGTR2: ExTRI2; PMID 34403364
- PTGES3L: ExTRI2; PMID 34779768
- KLHL20: ExTRI2; PMID 17395875
- PAPPA (pappalysin 1): ExTRI2; PMID 35796937
- ROR1: ExTRI2; PMID 36314076
- COL6A3: ExTRI2; PMID 35167651
- LIG4: ExTRI2; PMID 24578291
- MIR152: ExTRI2; PMID 26515145
- LINC01355: ExTRI2; PMID 34247316
- CALCRL: ExTRI2; PMID 15567147
- ERN1: ExTRI2; PMID 36398258
- SLC12A6: ExTRI2; PMID 24227191
- TXN: ExTRI2; PMID 20347035
- HMGB3: ExTRI2; PMID 37467910
- EVI5: ExTRI2; PMID 37965571
- MEIS1: ExTRI2; PMID 30670779
- TUBD1 (tubulin delta 1): ExTRI2; PMID 28137601
- SLC24A3: ExTRI2; PMID 21613675
- HPCA: ExTRI2; PMID 35041836
- MIR454: ExTRI2; PMID 26460070
- PIK3R3: ExTRI2; PMID 37527538
- OPA1: ExTRI2; PMID 32251541
- D2HGDH: ExTRI2; PMID 29339485
- ZWINT: ExTRI2; PMID 34900978
- P2RY14: ExTRI2; PMID 37404479
- SLC12A7: ExTRI2; PMID 24227191
- RAC2: ExTRI2; PMID 36462643
- ADRA1A: ExTRI2; PMID 16344601
- CKB: ExTRI2; PMID 35008190
- GFPT1: DoRothEA_A
- NPTX1: ExTRI2; PMID 25498504
- PAPOLA: ExTRI2; PMID 29898065
- CCL16: ExTRI2; PMID 10671294
- MIR5688: ExTRI2; PMID 32720740
- MIR128-1 (microRNA 128-1): ExTRI2; PMID 26324126
- CHRNA7: ExTRI2; PMID 35649481
- MDH2: ExTRI2; PMID 23934700
- FABP1: ExTRI2; PMID 25305177
- ADAMTS5: ExTRI2; PMID 34214783
- AREG: ExTRI2; PMID 20856199
- SPINT2: ExTRI2; PMID 17255277
- CA3: ExTRI2; PMID 32777521, 29559661
- SEH1L: ExTRI2; PMID 28168807
- AGO1: ExTRI2; PMID 23426184
- CD5: ExTRI2; PMID 37544247
- CCN3: ExTRI2; PMID 20237132
- PARD3: ExTRI2; PMID 37095487
- POLI: DoRothEA_A
- FAM99A (family with sequence similarity 99 member A): ExTRI2; PMID 32636357
- ARNT2: TRRUST; PMID 12239177
- SF3B1: ExTRI2; PMID 37897547
- NUPR1: ExTRI2; PMID 34558042
- TNS4: ExTRI2; PMID 38164166
- SLC25A37: ExTRI2; PMID 16787915
- TMTC3: ExTRI2; PMID 37752569
- DSCR8: ExTRI2; PMID 32984052
- SLC27A2: ExTRI2; PMID 25305177
- PRKCB: ExTRI2; PMID 35504868
- ZNF292: ExTRI2; PMID 28168807
- IL17F: ExTRI2; PMID 32573814
- DDT: ExTRI2; PMID 24356968
- ST3GAL6: ExTRI2; PMID 29894296
- CX3CL1: ExTRI2; PMID 35615815
- FOXC2: ExTRI2; PMID 33889304, 31367258
- HSD3B1: ExTRI2; PMID 18930903
- ZFHX3: ExTRI2; PMID 32277050
- SIRT6: ExTRI2; PMID 25085992
- SOS1: ExTRI2; PMID 34637090
- ZNF395: ExTRI2; PMID 26229239
- TCF7L2: ExTRI2; PMID 35484214
- PKLR: TFactS
- RCN3: ExTRI2; PMID 35839283
- HAX1: ExTRI2; PMID 34755451
- ACTRT1: ExTRI2; PMID 26021979
- ADORA2A: ExTRI2; PMID 19541651
- MIR495: ExTRI2; PMID 32720740
- SLCO2A1: ExTRI2; PMID 31660069
- CLDN7: ExTRI2; PMID 28055967
- CDKN2B: ExTRI2; PMID 25727291
- MIR145: ExTRI2; PMID 26196183
- UACA: ExTRI2; PMID 31949867
- DTWD1: ExTRI2; PMID 28168807
- BTG3: ExTRI2; PMID 30702111
- PPP2R1A: ExTRI2; PMID 17181398
- SLC2A12: ExTRI2; PMID 37940066
- NOD2: ExTRI2; PMID 23880069
- EREG: ExTRI2; PMID 22482968
- IL2: ExTRI2; PMID 26978146
- PHEX: ExTRI2; PMID 28377980
